Possible Homo sapiens genes, matched automatically to the figure's text: IDO1

Caption: IDO and kynurenine monooxygenase activity are enhanced by pro-inflammatory cytokines, and as a result the balance between the formation of 3-hydroxykynurenine and of kynurenic acid is shifted to the side of 3-hydroxykynurenine, which forms 3-hydroxyanthranilic acid and finally quinolinic acid. As KYN synthesized in the periphery can also penetrate the brain, KYN pathway metabolism in the brain is also initiated by KYN that crosses the blood brain barrier. KYN and 3-hydroxykynurenine easily cross the BBB, whereas quinolinic acid and kynurenic acid crosses the BBB poorly. The 3-hydroxykynurenine arm of the pathway leading to quinolinic acid production takes place in microglia, and kynurenic acid production takes place in astrocytes. The KYN pathway in the microglia can be enhanced in inflammatory conditions, as kynurenine monooxygenase activity is enhanced by pro-inflammatory cytokines. Immune responses can also activate microglia and cause an influx of macrophages into the brain, which causes a significant increase in quinolinic acid synthesis.
Paper: Stress, the Autonomic Nervous System, and the Immune-kynurenine Pathway in the Etiology of Depression. Eunsoo Won, et al. Curr Neuropharmacol. 2016 Oct;14(7):665-673. PMC5050399, F2
Pathway figure: Stress, the Autonomic Nervous System, and the Immune-kynurenine Pathway in the Etiology of Depression
